Cdkn2b: innate immunity interactions
Curated in InnateDB. Organism: Mus musculus.

- Cdkn2b interacts with Irf8 (transcriptional regulation; Cdkn2b dna). chromatin immunoprecipitation assays, myeloblast, myelocytic leukemia cell line, PMID 14976051
- Cdkn2b interacts with Sfpi1 (physical association; Cdkn2b dna). chromatin immunoprecipitation assays, myeloblast, myelocytic leukemia cell line, PMID 14976051; unspecified method, PMID 14976051; chromatin immunoprecipitation assay, lymphocyte, bone marrow cell line, PMID 21474105
- Cdkn2b interacts with Trim33 (physical association; Cdkn2b dna). chromatin immunoprecipitation assay, lymphocyte, bone marrow cell line, PMID 21474105
- Complex of 3 interactors (transcriptional regulation; Cdkn2b dna). electrophoretic mobility shift assay, myeloblast, myelocytic leukemia cell line, PMID 14976051